MNXR145577: reaction in the MetaNetX namespace

Reaction: all-trans-retinal (MNXM1364167) = Metarhodopsin (MNXM735301)
Not balanced or not checked.
Compounds:
- all-trans-retinal (MNXM1364167; chebi:17898), C20H28O, charge 0, SMILES CC1=C(/C=C/C(C)=C/C=C/C(C)=C/C=O)C(C)(C)CCC1
- Metarhodopsin (MNXM735301; keggC:C05916), C20H28*, charge 0, SMILES [*]=C/C=C(C)/C=C/C=C(C)/C=C/C1=C(C)CCCC1(C)C

The same reaction in each source database:
- KEGG R02127: Retinal <=> Metarhodopsin
